Cholesterol biosynthesis pathway and its feedback mechanism
Influence of cholesterol on cancer progression and therapy. Shyamananda Singh Mayengbam, et al. Transl Oncol. 2021 Jun;14(6):101043. PMC8010885, F4

Cholesterol biosynthesis pathway and its feedback mechanism. Cholesterol biosynthesis starts with the condensation of two acetyl CoA molecules into acetoacetyl CoA. (A) Cholesterol biosynthesis in normal cells is regulated through a negative feedback mechanism of cholesterol availability. (B) The cholesterol biosynthesis pathway in cancer cells is not/less regulated by cholesterol availability and stored as cholesterol ester with the help of enzymes like ACAT-1.

Possible Homo sapiens genes, matched automatically to the figure's text: LRP1
